Automatic matches of the figure's words to Homo sapiens gene names (unchecked): MMP9, ADM, TIMP1, TMED10, ACTG2, CASP3, ALDOC, BCL2, MARCKS, NFKBIE, NFKBIA, CASP8, CASP9, DDIT4, PFKFB3, PFKFB4, PGM1, PARP1, FOS, RELA, TMED1, HMOX1, IKBKG, COXFA4L3

Caption: Pathway studio analysis of proteins whose genes were analysed in the study by the gene array analysis and qPCR. Arrows indicate interaction. Mitochondria (yellow), cell membrane (red) and nucleus (blue) are indicated to support localization of the various proteins.
Paper: The role of NFκB in spheroid formation of human breast cancer cells cultured on the Random Positioning Machine. Sascha Kopp, et al. Sci Rep. 2018;8:921. PMC5772637, F7
Pathway figure: Pathway studio analysis of proteins whose genes were analysed in the study by the gene array analysis and qPCR
